Participants:
- uridine 2'-phosphate [uridine 2'-phosphate(2−)]: CHEBI:77802; formula C9H11N2O9P, charge -2; SMILES O=c1ccn([C@@H]2O[C@H](CO)[C@@H](O)[C@H]2OP(=O)([O-])[O-])c(=O)[nH]1
- H2O [water]: CHEBI:15377; formula H2O, charge 0; SMILES O
- uridine: CHEBI:16704; formula C9H12N2O6, charge 0; SMILES O=c1ccn([C@@H]2O[C@H](CO)[C@@H](O)[C@H]2O)c(=O)[nH]1
- phosphate [hydrogenphosphate]: CHEBI:43474; formula HO4P, charge -2; SMILES O=P([O-])([O-])O
Reaction SMILES (left to right): O=C1C=CN([C@@H]2O[C@H](CO)[C@@H](O)[C@H]2OP(=O)([O-])[O-])C(=O)N1.[H]O[H]>>O=C1C=CN([C@@H]2O[C@H](CO)[C@@H](O)[C@H]2O)C(=O)N1.O=P([O-])([O-])O
Status: approved, chemically balanced.

Enzymes curated in Swiss-Prot (4 proteins, 2 organisms):
- Homo sapiens (Human): NT5C, 5'(3')-deoxyribonucleotidase, cytosolic type (Q8TCD5; by similarity); NT5M, 5'(3')-deoxyribonucleotidase, mitochondrial (Q9NPB1; experimental; PMID:10899995, PMID:16004879)
- Mus musculus (Mouse): Nt5m, 5'(3')-deoxyribonucleotidase, mitochondrial (Q8VCE6; by similarity); Nt5c, 5'(3')-deoxyribonucleotidase, cytosolic type (Q9JM14; experimental; PMID:10681516)

These participants make up RHEA:37355: uridine 2'-phosphate + H2O = uridine + phosphate
